Heme O biosynthesis in Saccharolobus islandicus (strain M.16.4 / Kamchatka #3) (Sulfolobus islandicus)

Class: Porphyrin-containing compound metabolism

Sub-pathway: heme O from protoheme
Step 1 of 1: Protoheme IX farnesyltransferase, gene ctaB (M164_1477), UniProt C4KHL5, EC 2.5.1.141
  heme b + (2E,6E)-farnesyl diphosphate + H2O = Fe(II)-heme o + diphosphate [RHEA:28070]
  Location: Cell membrane; Multi-pass membrane protein
  Evidence for the pathway: by sequence model
